MNXR199048: D-alanine--poly(phosphoribitol) ligase

Reaction: D-alanine + G13178 + ATP = diphosphate + G13179 + AMP
Not balanced or not checked.
Compounds:
- D-alanine (MNXM1105731; chebi:57416), C3H7NO2, charge 0, SMILES C[C@@H]([NH3+])C(=O)[O-]
- G13178 (MNXM1566029; keggG:G13178)
- ATP (MNXM3; chebi:30616), C10H12N5O13P3, charge -4, SMILES NC1=NC=NC2=C1N=CN2[C@@H]1O[C@H](COP(=O)([O-])OP(=O)([O-])OP(=O)([O-])[O-])[C@@H](O)[C@H]1O
- diphosphate (MNXM11; chebi:33019), HO7P2, charge -3, SMILES [H]OP(=O)([O-])OP(=O)([O-])[O-]
- G13179 (MNXM1566030; keggG:G13179)
- AMP (MNXM728294; chebi:456215), C10H12N5O7P, charge -2, SMILES NC1=NC=NC2=C1N=CN2[C@@H]1O[C@H](COP(=O)([O-])[O-])[C@@H](O)[C@H]1O
EC numbers: 6.1.1.13 (D-alanine--poly(phosphoribitol) ligase)

The same reaction in each source database:
- KEGG R12875: ATP + D-Alanine + G13178 <=> AMP + Diphosphate + G13179
